Organism: Homo sapiens
Category: Metabolite Pathway / Drug Action

Proteins
Protein kinase C alpha type (PRKCA, P17252); Myosin light chain kinase, smooth muscle (MYLK, Q15746); Histamine H1 receptor (HRH1, P35367); Voltage-dependent P/Q-type calcium channel subunit alpha-1A (CACNA1A, O00555); Voltage-dependent L-type calcium channel subunit beta-1 (CACNB1, Q02641); Voltage-dependent calcium channel subunit alpha-2/delta-2 (CACNA2D2, Q9NY47); Inositol 1,4,5-trisphosphate receptor type 1 (ITPR1, Q14643); Myosin light chain 3 (MYL3, P08590); Calmodulin-1 (CALM1, P0DP23); Phospholipase; Calmodulin; Kinase

Genes in the diagram
GNAQ, PLCB1, PPP1CB

Compounds and other labels in the diagram
Calcium; Deptropine; diacylglycerol; Histamine; Inhibition; Inositol 1,4,5-trisphosphate; Magnesium; Manganese; Phosphatidylinositol 4,5-bisphosphate; Protein

Summary
Deptropine is an H1-antihistamine. H1-antihistamines interfere with the agonist action of histamine at the H1 receptor and are administered to attenuate inflammatory process in order to treat conditions such as allergic rhinitis, allergic conjunctivitis, and urticaria. H1-antihistamines act on H1 receptors in T-cells to inhibit the immune response, in blood vessels to constrict dilated blood vessels, and in smooth muscles of lungs and intestines to relax those muscles. H1-antihistamines interfere with the agonist action of histamine at the H1 receptor and are administered to attenuate inflammatory process in order to treat conditions such as allergic rhinitis, allergic conjunctivitis, and urticaria. H1-antihistamines act on H1 receptors in T-cells to inhibit the immune response, in blood vessels to constrict dilated blood vessels, and in smooth muscles of lungs and intestines to relax those muscles. Allergies causes blood vessel dilation which causes swelling (edema) and fluid leakage. Deptropine also inhibits the H1 histamine receptor on bronchiole smooth muscle myocytes. This normally activates the Gq signalling cascade which activates phospholipase C which catalyzes the production of Inositol 1,4,5-trisphosphate (IP3) and Diacylglycerol (DAG). Because of the inhibition, IP3 doesn't activate the release of calcium from the sarcoplasmic reticulum, and DAG doesn't activate the release of calcium into the cytosol of the endothelial cell. This causes a low concentration of calcium in the cytosol, and it, therefore, cannot bind to calmodulin.Calcium bound calmodulin is required for the activation of myosin light chain kinase. This prevents the phosphorylation of myosin light chain 3, causing an accumulation of myosin light chain 3. This causes muscle relaxation, opening up the bronchioles in the lungs, making breathing easier.

References
PMID 29126136, PMID 17139284, PMID 17016423, PMID 26499181, PMID 6385987, PMID 7925473, PMID 12508121, PMID 3417683, PMID 3357795, PMID 2789520, PMID 11118617, PMID 10760467, PMID 9628581, PMID 10198165, PMID 8575746

Pathway: Deptropine H1 Antihistamine Smooth Muscle Relaxation Action Pathway (SMP0174936)